Aspirin (part 3 of 3)
Homo sapiens, Comparative Toxicogenomics Database, MeSH D001241

- UBE3C polymorphism affects the susceptibility to Aspirin (PMID 20934631)
- UGT1A10 protein results in increased glucuronidation of Aspirin (PMID 15117964)
- UGT1A3 protein results in increased glucuronidation of Aspirin (PMID 15117964)
- UGT1A7 protein results in increased glucuronidation of Aspirin (PMID 15117964)
- UGT1A8 protein results in increased glucuronidation of Aspirin (PMID 15117964)
- VDR polymorphism affects the susceptibility to Aspirin (PMID 15066917)
- VKORC1 gene SNP results in increased susceptibility to Aspirin (PMID 28338108)
- Aspirin inhibits the reaction [thrombin receptor-activating peptide SFLLRNPNDKY analog results in increased secretion of YWHAZ protein] (PMID 17303692)

Effects on cell and tissue processes:
- Aspirin results in increased activation of protein kinase activity, in Hep G2 Cells (PMID 25743752)
- Aspirin results in decreased apoptotic DNA fragmentation, in Trophoblasts, Cell Line, Tumor (PMID 15671997)
- Aspirin results in decreased apoptotic DNA fragmentation, in Testis (PMID 11786414)
- Aspirin results in increased apoptotic DNA fragmentation, in B-Lymphocytes (PMID 9694730)
- Aspirin results in increased apoptotic DNA fragmentation, in Synovial Membrane, Cells (PMID 12542898)
- Aspirin results in increased apoptotic DNA fragmentation, in Stomach, Cell Line, Tumor (PMID 15481331)
- Aspirin results in increased apoptotic DNA fragmentation, in Mouth, Epithelial Cells, Cell Line, Tumor (PMID 20116423)
- [Aspirin co-treated with Gemcitabine] results in increased apoptotic process, in Pancreas, Cell Line, Tumor (PMID 19966835)
- [Aspirin co-treated with TNFRSF10B protein] affects apoptotic process, in Breast, Cell Line, Tumor (PMID 18483385)
- [Aspirin co-treated with TNFSF10 protein] results in increased apoptotic process, in Breast, Cell Line, Tumor (PMID 18483385)
- [Aspirin co-treated with TNFSF10 protein] results in increased apoptotic process, in Breast, Adipose Tissue (PMID 18483385)
- Aspirin inhibits the reaction [Etoposide results in increased apoptotic process], in Hep G2 Cells (PMID 21617849)
- Aspirin inhibits the reaction [Hydrogen Peroxide results in increased apoptotic process], in HeLa Cells (PMID 14753751)
- Aspirin inhibits the reaction [Lipopolysaccharides results in decreased apoptotic process], in Neutrophils, Cells, Cultured (PMID 16936242)
- Aspirin promotes the reaction [TNF protein results in increased apoptotic process], in Neutrophils, Cells, Cultured (PMID 16936242)
- Aspirin promotes the reaction [TNFSF10 protein results in increased apoptotic process], in Prostate, Cell Line, Tumor (PMID 16199534, 17848598)
- Aspirin promotes the reaction [TNFSF10 protein results in increased apoptotic process], in HCT116 Cells (PMID 18483385)
- Aspirin promotes the reaction [TP53 protein results in increased apoptotic process], in Colon, Cell Line, Tumor (PMID 10698490)
- Aspirin promotes the reaction [Zymosan results in increased apoptotic process], in Neutrophils, Cells, Cultured (PMID 16936242)
- Aspirin results in decreased apoptotic process, in Trophoblasts, Cell Line, Tumor (PMID 15671997)
- Aspirin results in decreased apoptotic process, in Testis (PMID 11786414)
- Aspirin results in increased apoptotic process, in B-Lymphocytes (PMID 9694730)
- Aspirin results in increased apoptotic process, in Colon, Cell Line, Tumor (PMID 10698490, 18636671)
- Aspirin results in increased apoptotic process, in Jurkat Cells (PMID 11034327, 15646027, 19936928)
- Aspirin results in increased apoptotic process, in HL-60 Cells (PMID 11034327)
- Aspirin results in increased apoptotic process, in T-Lymphocytes, Cell Line, Tumor (PMID 11034327)
- Aspirin results in increased apoptotic process, in B-Lymphocytes, Cell Line, Tumor (PMID 11034327)
- Aspirin results in increased apoptotic process, in HeLa Cells (PMID 11228543, 12490308, 19424877)
- Aspirin results in increased apoptotic process, in Synovial Membrane, Cells (PMID 12542898)
- Aspirin results in increased apoptotic process, in Stomach, Cell Line, Tumor (PMID 11532860, 15200494, 15481331)
- Aspirin results in increased apoptotic process, in HT29 Cells (PMID 10496355, 15986848, 16819585)
- Aspirin results in increased apoptotic process, in Neutrophils, Cells, Cultured (PMID 16936242)
- Aspirin results in increased apoptotic process, in Breast, Cell Line, Tumor (PMID 19212664)
- Aspirin results in increased apoptotic process, in Nervous System, Cell Line, Tumor (PMID 19595669)
- Aspirin results in increased apoptotic process, in Mouth, Epithelial Cells, Cell Line, Tumor (PMID 20116423)
- Aspirin results in increased apoptotic process, in Esophagus, Cell Line, Tumor (PMID 16336399, 18564172)
- Aspirin results in increased apoptotic process, in Caco-2 Cells (PMID 9399670)
- Aspirin results in increased apoptotic process, in Endometrium, Cell Line, Tumor (PMID 17316360)
- BBC3 mutant form inhibits the reaction [Aspirin results in increased apoptotic process], in Jurkat Cells (PMID 19936928)
- BCL2L1 protein inhibits the reaction [Aspirin results in increased apoptotic process], in HeLa Cells (PMID 11228543)
- BCL2 protein inhibits the reaction [Aspirin results in increased apoptotic process], in HeLa Cells (PMID 11228543)
- CASP3 protein affects the reaction [Aspirin results in increased apoptotic process], in Stomach, Cell Line, Tumor (PMID 11532860)
- CSF2 protein inhibits the reaction [Aspirin results in increased apoptotic process], in Neutrophils, Cells, Cultured (PMID 16936242)
- [Fluorouracil co-treated with Aspirin] results in increased apoptotic process, in HT29 Cells (PMID 15986848)
- IL6 protein inhibits the reaction [Aspirin results in increased apoptotic process], in Nervous System, Cell Line, Tumor (PMID 19595669)
- PMAIP1 mutant form inhibits the reaction [Aspirin results in increased apoptotic process], in Jurkat Cells (PMID 19936928)
- TP53 protein promotes the reaction [Aspirin results in increased apoptotic process], in Colon, Cell Line, Tumor (PMID 10698490)
- [Troglitazone co-treated with Aspirin] results in increased apoptotic process, in Lung, Cell Line, Tumor (PMID 19908241)
- Wortmannin inhibits the reaction [Aspirin inhibits the reaction [Etoposide results in increased apoptotic process]], in Hep G2 Cells (PMID 21617849)
- Aspirin promotes the reaction [Atorvastatin results in decreased cell chemotaxis], in Prostate, Cell Line, Tumor (PMID 35926565)
- Aspirin results in decreased cell chemotaxis, in Monocytes, Cells, Cultured (PMID 11132397)
- Aspirin results in decreased cell chemotaxis, in Prostate, Cell Line, Tumor (PMID 35926565)
- Atorvastatin promotes the reaction [Aspirin results in decreased cell chemotaxis], in Prostate, Cell Line, Tumor (PMID 35926565)
- DSCC1 protein affects the reaction [Aspirin promotes the reaction [Atorvastatin results in decreased cell chemotaxis]], in Prostate, Cell Line, Tumor (PMID 35926565)
- DSCC1 protein affects the reaction [Aspirin results in decreased cell chemotaxis], in Prostate, Cell Line, Tumor (PMID 35926565)
- DSCC1 protein affects the reaction [Atorvastatin promotes the reaction [Aspirin results in decreased cell chemotaxis]], in Prostate, Cell Line, Tumor (PMID 35926565)
- Aspirin affects cell cycle, in HeLa Cells (PMID 12490308)
- Aspirin affects cell cycle, in Colon, Cell Line, Tumor (PMID 18636671)
- Aspirin affects cell cycle, in Endometrium, Cell Line, Tumor (PMID 17316360)
- Aspirin results in decreased cell cycle, in Pancreas, Cell Line, Tumor (PMID 19966835)
- Aspirin results in decreased cell cycle, in Colon, Cell Line, Tumor (PMID 9661890)
- Aspirin results in decreased cell cycle, in HT29 Cells (PMID 10496355, 9661890)
- Aspirin results in decreased cell cycle, in Breast, Cell Line, Tumor (PMID 18483385)
- Aspirin results in decreased cell cycle, in Hep G2 Cells (PMID 21617849)
- Aspirin results in decreased cell cycle, in Coronary Vessels, Endothelial Cells, Cells, Cultured (PMID 12535653)
- Aspirin results in decreased cell cycle, in Esophagus, Cell Line, Tumor (PMID 18564172)
- [Troglitazone co-treated with Aspirin] results in decreased cell cycle, in Lung, Cell Line, Tumor (PMID 19908241)
- Aspirin inhibits the reaction [Thapsigargin results in increased cell death], in Neurons, Cell Line, Tumor (PMID 16388830)
- Aspirin inhibits the reaction [Tunicamycin results in increased cell death], in Neurons, Cell Line, Tumor (PMID 16388830)
- Aspirin results in increased cell death, in HT29 Cells (PMID 9661890)
- Aspirin results in increased cell death, in Colon, Cell Line, Tumor (PMID 9661890)
- Aspirin results in increased cell death, in Ovary, Cell Line, Tumor (PMID 18575740)
- Aspirin results in increased cell death, in Pluripotent Stem Cells, Myocytes, Cardiac (PMID 31533062)
- Butyrates promotes the reaction [Aspirin results in increased cell death], in Ovary, Cell Line, Tumor (PMID 18575740)
- Vorinostat promotes the reaction [Aspirin results in increased cell death], in Ovary, Cell Line, Tumor (PMID 18575740)
- [Aspirin co-treated with Celecoxib] results in decreased cell population proliferation, in Lung, Cell Line, Tumor (PMID 19908241)
- Aspirin promotes the reaction [Troglitazone results in decreased cell population proliferation], in Lung, Cell Line, Tumor (PMID 19908241)
- Aspirin results in decreased cell population proliferation, in HeLa Cells (PMID 12490308, 19424877)
- Aspirin results in decreased cell population proliferation, in Synovial Membrane, Cells (PMID 12542898)
- Aspirin results in decreased cell population proliferation, in Colon, Cell Line, Tumor (PMID 18636671)
- Aspirin results in decreased cell population proliferation, in Pancreas, Cell Line, Tumor (PMID 19966835)
- Aspirin results in decreased cell population proliferation, in Esophagus, Cell Line, Tumor (PMID 16336399, 18564172)
- Aspirin results in decreased cell population proliferation, in Prostate, Cell Line, Tumor (PMID 10639187)
- Aspirin results in decreased cell population proliferation, in Lung, Cell Line, Tumor (PMID 19908241)
- Aspirin results in decreased cell population proliferation, in HT29 Cells (PMID 10496355, 15986848)
- Aspirin results in decreased cell population proliferation, in Caco-2 Cells (PMID 9399670)
- Aspirin results in decreased cell population proliferation, in Coronary Vessels, Endothelial Cells, Cells, Cultured (PMID 12535653)
- Aspirin results in decreased cell population proliferation, in Urinary Bladder, Cell Line (PMID 15447849)
- Aspirin results in decreased cell population proliferation, in Endometrium, Cell Line, Tumor (PMID 17316360)
- Aspirin results in decreased cell population proliferation, in Stomach, Cell Line, Tumor (PMID 11532860)
- [Aspirin results in decreased cell population proliferation] which results in decreased abundance of Dinoprostone, in Esophagus, Cell Line, Tumor (PMID 18564172)
- [Fluorouracil co-treated with Aspirin] results in decreased cell population proliferation, in HT29 Cells (PMID 15986848)
- PTGS1 affects the reaction [Aspirin promotes the reaction [Troglitazone results in decreased cell population proliferation]], in Lung, Cell Line, Tumor (PMID 19908241)
- PTGS1 affects the reaction [Troglitazone promotes the reaction [Aspirin results in decreased cell population proliferation]], in Lung, Cell Line, Tumor (PMID 19908241)
- PTGS2 affects the reaction [Aspirin promotes the reaction [Troglitazone results in decreased cell population proliferation]], in Lung, Cell Line, Tumor (PMID 19908241)
- PTGS2 affects the reaction [Troglitazone promotes the reaction [Aspirin results in decreased cell population proliferation]], in Lung, Cell Line, Tumor (PMID 19908241)
- Troglitazone promotes the reaction [Aspirin results in decreased cell population proliferation], in Lung, Cell Line, Tumor (PMID 19908241)
- Aspirin results in decreased cellular metabolic process, in Prostate, Cell Line, Tumor (PMID 35926565)
- DSCC1 protein affects the reaction [Aspirin results in decreased cellular metabolic process], in Prostate, Cell Line, Tumor (PMID 35926565)
- Aspirin results in decreased cellular response to cisplatin, in A549 Cells (PMID 33785417)
- Aspirin inhibits the reaction [Everolimus results in increased cellular senescence], in Umbilical Veins, Endothelial Cells, Cells, Cultured (PMID 19520256)
- Aspirin inhibits the reaction [Sirolimus results in increased cellular senescence], in Umbilical Veins, Endothelial Cells, Cells, Cultured (PMID 19520256)
- Aspirin results in decreased glycolytic process, in Blood Platelets (PMID 17840688)
- Aspirin results in decreased glycosylation, in Lens, Crystalline (PMID 3355566)
- [Aspirin results in increased histamine secretion mediated by IgE immunoglobulin] which results in increased secretion of Histamine, in Basophils (PMID 24153330)
- Aspirin affects leukocyte chemotaxis, in Leukocytes (PMID 6845886)
- Aspirin results in increased lipid biosynthetic process, in Hepatocytes, Cell Line, Tumor (PMID 27089845)
- Aspirin results in increased lipoxin A4 biosynthetic process, in Neutrophils, Human Umbilical Vein Endothelial Cells, Cells, Cultured (PMID 14762100)
- Celecoxib inhibits the reaction [Aspirin results in increased lipoxin A4 biosynthetic process], in Neutrophils, Human Umbilical Vein Endothelial Cells, Cells, Cultured (PMID 14762100)
- Naproxen inhibits the reaction [Aspirin results in increased lipoxin A4 biosynthetic process], in Neutrophils, Human Umbilical Vein Endothelial Cells, Cells, Cultured (PMID 14762100)
- rofecoxib inhibits the reaction [Aspirin results in increased lipoxin A4 biosynthetic process], in Neutrophils, Human Umbilical Vein Endothelial Cells, Cells, Cultured (PMID 14762100)
- [Amino Acids, Peptides, and Proteins co-treated with Aspirin] results in decreased membrane lipid catabolic process, in Uterus (PMID 17654043)
- Aspirin results in decreased membrane lipid catabolic process, in Blood Platelets (PMID 504968)
- Aspirin inhibits the reaction [Methotrexate results in increased negative regulation of mitotic cell cycle], in Lung, Epithelial Cells, Cell Line, Tumor (PMID 23799623)
- Aspirin results in increased negative regulation of reactive oxygen species biosynthetic process, in Granulocytes (PMID 29407956)
- Aspirin inhibits the reaction [Methotrexate results in increased positive regulation of apoptotic process], in Lung, Epithelial Cells, Cell Line, Tumor (PMID 23799623)
- [triphenylphosphinesilver binds to Aspirin] which results in increased positive regulation of cell death, in MCF-7 Cells (PMID 22552402)
- [triphenylphosphinesilver binds to Aspirin] which results in decreased positive regulation of cell population proliferation, in MCF-7 Cells (PMID 22552402)
- Aspirin inhibits the reaction [[lipopolysaccharide, Escherichia coli O111 B4 co-treated with IL1B protein] results in increased positive regulation of leukocyte adhesion to vascular endothelial cell], in Neutrophils, Human Umbilical Vein Endothelial Cells, Cells, Cultured (PMID 14762100)
- Celecoxib inhibits the reaction [Aspirin inhibits the reaction [[lipopolysaccharide, Escherichia coli O111 B4 co-treated with IL1B protein] results in increased positive regulation of leukocyte adhesion to vascular endothelial cell]], in Neutrophils, Human Umbilical Vein Endothelial Cells, Cells, Cultured (PMID 14762100)
- Naproxen inhibits the reaction [Aspirin inhibits the reaction [[lipopolysaccharide, Escherichia coli O111 B4 co-treated with IL1B protein] results in increased positive regulation of leukocyte adhesion to vascular endothelial cell]], in Neutrophils, Human Umbilical Vein Endothelial Cells, Cells, Cultured (PMID 14762100)
- rofecoxib inhibits the reaction [Aspirin inhibits the reaction [[lipopolysaccharide, Escherichia coli O111 B4 co-treated with IL1B protein] results in increased positive regulation of leukocyte adhesion to vascular endothelial cell]], in Neutrophils, Human Umbilical Vein Endothelial Cells, Cells, Cultured (PMID 14762100)
- t-butyloxycarbonyl-methionyl-leucyl-phenylalanine inhibits the reaction [Aspirin inhibits the reaction [[lipopolysaccharide, Escherichia coli O111 B4 co-treated with IL1B protein] results in increased positive regulation of leukocyte adhesion to vascular endothelial cell]], in Neutrophils, Human Umbilical Vein Endothelial Cells, Cells, Cultured (PMID 14762100)
- Aspirin inhibits the reaction [lipopolysaccharide, E. coli O26-B6 results in increased positive regulation of NF-kappaB transcription factor activity], in Blood, Leukocytes, Mononuclear (PMID 10101034)
- Aspirin inhibits the reaction [Arachidonic Acid results in increased positive regulation of release of sequestered calcium ion into cytosol], in Blood Platelets, Cells, Cultured (PMID 2125206)
- Aspirin inhibits the reaction [[Mustard Gas results in increased prostaglandin biosynthetic process] which results in increased abundance of Dinoprostone], in Epidermis, Keratinocytes, Cell Line (PMID 31048000)
- Aspirin inhibits the reaction [lipopolysaccharide, E. coli O26-B6 results in increased prostaglandin production involved in inflammatory response], in Blood, Leukocytes, Mononuclear (PMID 10101034)
- Aspirin inhibits the reaction [[lipopolysaccharide, E. coli O26-B6 results in increased prostaglandin production involved in inflammatory response] which results in increased secretion of Dinoprostone], in Blood, Leukocytes, Mononuclear (PMID 10101034)
- Aspirin affects regulation of blood pressure, in Cardiovascular System (PMID 16034448)
- Aspirin results in decreased regulation of blood pressure, in Cardiovascular System (PMID 19407805, 19805643, 20705923)
- [Enalapril co-treated with Aspirin] results in decreased regulation of blood pressure, in Cardiovascular System (PMID 15338971)
- Aspirin results in decreased regulation of cell size, in Mouth, Epithelial Cells, Cell Line, Tumor (PMID 20116423)
- Aspirin promotes the reaction [Butyrates results in decreased regulation of mitochondrial membrane potential], in Ovary, Cell Line, Tumor (PMID 18575740)
- Aspirin promotes the reaction [Vorinostat results in decreased regulation of mitochondrial membrane potential], in Ovary, Cell Line, Tumor (PMID 18575740)
- Aspirin results in decreased regulation of mitochondrial membrane potential, in Colon, Cell Line, Tumor (PMID 16199534)
- BCL2 protein inhibits the reaction [Aspirin results in decreased regulation of mitochondrial membrane potential], in Colon, Cell Line, Tumor (PMID 16199534)
- BCL2 protein inhibits the reaction [TNFSF10 protein promotes the reaction [Aspirin results in decreased regulation of mitochondrial membrane potential]], in Colon, Cell Line, Tumor (PMID 16199534)
- TNFSF10 protein promotes the reaction [Aspirin results in decreased regulation of mitochondrial membrane potential], in Colon, Cell Line, Tumor (PMID 16199534)
- [Aspirin co-treated with Enalapril] results in decreased renal sodium excretion, in Urine (PMID 15338971)
- [Amino Acids, Peptides, and Proteins co-treated with Aspirin] results in decreased response to oxidative stress, in Uterus (PMID 17654043)
- Aspirin inhibits the reaction [Sirolimus results in increased response to oxidative stress], in Umbilical Veins, Endothelial Cells, Cells, Cultured (PMID 19520256)
- Aspirin inhibits the reaction [Amiodarone inhibits the reaction [Phenylephrine results in increased vasoconstriction]], in Hand, Veins (PMID 9757154)
- Aspirin inhibits the reaction [tert-Butylhydroperoxide results in increased vasoconstriction], in Placenta, Cardiovascular System (PMID 8238110)
- Aspirin results in increased vasoconstriction, in Skin (PMID 16037407)
- Aspirin inhibits the reaction [Acetylcholine results in increased vasodilation], in Endothelium, Vascular (PMID 9498533)
- Aspirin inhibits the reaction [Adrenergic beta-Antagonists results in increased vasodilation], in Cardiovascular System (PMID 11738299)
- Aspirin inhibits the reaction [Angiotensin-Converting Enzyme Inhibitors results in increased vasodilation], in Cardiovascular System (PMID 11738299)
- Aspirin inhibits the reaction [Arachidonic Acid results in increased vasodilation], in Cardiovascular System (PMID 10824632)
- Aspirin inhibits the reaction [Clonidine results in increased vasodilation], in Skin (PMID 16037407)
- Aspirin results in decreased vasodilation, in Forearm, Skin (PMID 15247159)
- Aspirin results in decreased vasodilation, in Cardiovascular System (PMID 19036898, 20360429)
- Aspirin results in decreased vasodilation (PMID 18256140)
- Aspirin results in increased vasodilation, in Forearm, Blood Vessels (PMID 12598235)
- Aspirin promotes the reaction [Atorvastatin results in decreased wound healing, spreading of cells], in Prostate, Cell Line, Tumor (PMID 35926565)
- Aspirin results in decreased wound healing, spreading of cells, in Prostate, Cell Line, Tumor (PMID 35926565)
- Atorvastatin promotes the reaction [Aspirin results in decreased wound healing, spreading of cells], in Prostate, Cell Line, Tumor (PMID 35926565)
- DSCC1 protein affects the reaction [Aspirin promotes the reaction [Atorvastatin results in decreased wound healing, spreading of cells]], in Prostate, Cell Line, Tumor (PMID 35926565)
- DSCC1 protein affects the reaction [Aspirin results in decreased wound healing, spreading of cells], in Prostate, Cell Line, Tumor (PMID 35926565)
- DSCC1 protein affects the reaction [Atorvastatin promotes the reaction [Aspirin results in decreased wound healing, spreading of cells]], in Prostate, Cell Line, Tumor (PMID 35926565)
